Putative crosstalk between D1and TrkB receptors in striatal direct pathway neurons controlling PPD mRNA expression
The Role of BDNF/TrkB Signaling in Acute Amphetamine-Induced Locomotor Activity and Opioid Peptide Gene Expression in the Rat Dorsal Striatum. Jacqueline F. McGinty, et al. Front Syst Neurosci. 2011;5:60. PMC3143721, F5

Text mining of the figure suggests these Homo sapiens genes: AMPH, BDNF, RAF1
Text mining of the figure suggests these Mus musculus genes: da, Amph, Bdnf, ras, am, Raf1
